estrone sulfate
Canis lupus familiaris, Comparative Toxicogenomics Database, MeSH C017296

Interactions in context:
- SLCO1B3 protein results in increased transport of estrone sulfate (PMID 20079461)
